Reaction: CO2 (MNXM13) + 3-hydroxyisovaleric acid (MNXM36533) = H(+) (MNXM1) + 4-methyl-2-oxopentanoate (MNXM404) + O2 (MNXM735438)
Mass and charge balanced.
Compounds:
- CO2 (MNXM13; chebi:16526), CO2, charge 0, SMILES O=C=O
- 3-hydroxyisovaleric acid (MNXM36533; chebi:37084), C5H10O3, charge 0, SMILES CC(C)(O)CC(=O)O
- H(+) (MNXM1; mnx:PROTON), H, charge 1, SMILES [H+]
- 4-methyl-2-oxopentanoate (MNXM404; chebi:17865), C6H9O3, charge -1, SMILES CC(C)CC(=O)C(=O)[O-]
- O2 (MNXM735438; chebi:15379), O2, charge 0, SMILES O=O

The same reaction in each source database:
- BiGG: CO2 CO2 + Beta-hydroxy-beta-methylbutyrate = 4-Methyl-2-oxopentanoate + O2 O2
- BiGG: CO2 CO2 + H+ + Beta-hydroxy-beta-methylbutyrate = 4-Methyl-2-oxopentanoate + O2 O2
- MetaCyc: 4-methyl-2-oxopentanoate + dioxygen => 3-hydroxy-3-methylbutanoate + CO2
- ModelSEED: O2 + 4MOP = CO2 + 3-hydroxy-3-methylbutanoate
- VMH: O2 + 4-methyl-2-oxopentanoate => h + Carbon dioxide + 3-Hydroxyisovaleric acid

Names: RE1266; RE1266C
EC numbers: 1.13.11
Source identifiers: BiGG RE1266C, BiGG RE1266C_1, MetaCyc RXN-13640, ModelSEED rxn41595, VMH RE1266C
MetaNetX MNXR103504
